Kinetic measurements of one enzymatic reaction
Bos taurus: rhodopsin kinase (EC 2.7.11.14), GRK1 (P28327). Source: Phosphorylation of iodopsin, chicken red-sensitive cone visual pigment (PMID 2271641).
  - forward direction; tissue retina; rate law Michaelis-Menten; pH 7.5, 30 °C; Km(Iodopsin) 6.1e-06 ± 3e-06 M, Vmax 1.833e-06 ± 8.333e-07 mol s^-1 g^-1, concentration(ATP) 0.0001 M, concentration(Iodopsin) 1.22e-06 to 3.66e-05 M

Reaction: ATP + Iodopsin <-> ADP + Phosphoiodopsin (SABIO-RK)
MetaNetX Reaction: MNXR133246